# C1y-C2b:C7x-*:C1y+C2b-C1c+C2b; C2b-C2b:C2c+*-*+O2a:C1y-C2b; C2c-C1z:C2b+*+*-*+O2a+O2x:C1a+C5a-C1a+C5x; O1a-O2x:*-C1z:C8y-C8y; O7x-O1a:C7x-*:C1y-C1c
KEGG reaction class RC01756 (atom-type changes at the reaction centre, the different atoms and the matched atoms)

Substrate-product pairs:
* Rifamycin Z / Demethyl-desacetyl-rifamycin S

Reactions:
* Rifamycin Z <=> Demethyl-desacetyl-rifamycin S (R06995)

Pathways:
* Biosynthesis of ansamycins (rn01051)
* Biosynthesis of secondary metabolites (rn01110)
